Pemirolast
KEGG drug group DG02929

Class
Anti-allergic agent
DG01805  Mediator release inhibitor

Members
D07476  Pemirolast (INN)
D01088  Pemirolast potassium (JP18/USAN)  <JP>
